iJN1463: Cell Envelope Biosynthesis, Lipid A Biosynthesis
Organism: Pseudomonas putida KT2440
15 reactions and 14 genes.

- (R)-3-Hydroxydecanoyl-[acyl-carrier protein] + UDP-N-acetyl-D-glucosamine <=> Acyl carrier protein + UDP 3 O 3 hydroxydecanoyl N acetylglucosamine in the cytosol. UDP N acetylglucosamine acyltransferase  hydroxydecanoyl, encoded by acpP and lpxA.
- H2O + UDP 3 O 3 hydroxydecanoyl N acetylglucosamine => Acetate + UDP 3 O 3 hydroxydecanoyl D glucosamine in the cytosol. UDP 3 O acetylglucosamine deacetylase  hydroxydecanoil, encoded by lpxC.
- (R)-3-Hydroxydodecanoyl-[acyl-carrier protein] + UDP 3 O 3 hydroxydecanoyl D glucosamine => Acyl carrier protein + H+ + UDP 2 3 3 hydroxydode decanoyl glucosamine in the cytosol. UDP 3 O  3 hydroxymyristoyl glucosamine acyltransferase, encoded by lpxD.
- 2 3 3 hydroxydode decanoyl beta D glucosaminyl 1 phosphate + UDP 2 3 3 hydroxydode decanoyl glucosamine => H+ + Lipid A Disaccharide dode and decanoyl + UDP in the cytosol. Lipid A disaccaride synthase, encoded by lpxB.
- ATP + Lipid A Disaccharide dode and decanoyl => ADP + H+ + Lipid IV A pseudomonas 2 3 2 3 Bis beta hydroxydeca dodecayl D glucosaminyl 1 6 beta D glucosamine 1 4 bisphosphate in the cytosol. Tetraacyldisaccharide 4 kinase, encoded by lpxK.
- Dodecanoyl-ACP (n-C12:0ACP) + Lipid IV A pseudomonas 2 3 2 3 Bis beta hydroxydeca dodecayl D glucosaminyl 1 6 beta D glucosamine 1 4 bisphosphate => Acyl carrier protein + Lipid IV A with laurate in the cytosol. Endotoxin Synthesis  lauroyl transferase kdo independent, encoded by PP_0063 or htrB.
- Dodecanoyl-ACP (n-C12:0ACP) + Lipid IV A with laurate => Acyl carrier protein + Lipid A without kdo in the cytosol. Endotoxin Synthesis  myristoyl transferase  2  kdo independent, encoded by PP_0063 or htrB.
- CMP-3-deoxy-D-manno-octulosonate + Lipid IV A pseudomonas 2 3 2 3 Bis beta hydroxydeca dodecayl D glucosaminyl 1 6 beta D glucosamine 1 4 bisphosphate => CMP + H+ + KDO lipid IV A pseudomonas in the cytosol. 3 deoxy D manno octulosonic acid transferase, encoded by waaA.
- CMP-3-deoxy-D-manno-octulosonate + KDO lipid IV A pseudomonas => CMP + H+ + KDO 2 lipid IV A pseudomonas in the cytosol. 3 deoxy D manno octulosonic acid transferase, encoded by waaA.
- Dodecanoyl-ACP (n-C12:0ACP) + KDO 2 lipid IV A pseudomonas => Acyl carrier protein + KDO 2 lipid IV A kt with laurate in the cytosol. Endotoxin Synthesis  lauroyl transferase, encoded by htrB or PP_0063.
- Dodecanoyl-ACP (n-C12:0ACP) + KDO 2 lipid IV A kt with laurate => Acyl carrier protein + KDO 2 lipid A in the cytosol. Endotoxin Synthesis  myristoyl transferase, encoded by PP_0063 or htrB.
- 2 2-Oxoglutarate + KDO 2 lipid A + 2 O2 => 2 CO2 + KDO 2 lipid A hydroxilated + 2 Succinate in the cytosol. Kdo 2  hexa acyl lipid A hydroxylase, encoded by lpxOA or PP_4570.
- ADP-L-glycero-D-manno-heptose + KDO 2 lipid A hydroxilated => ADP + H+ + Heptosyl kdo2 lipidA from pseudomonas in the cytosol. Heptosyltransferase I  LPS core synthesis, encoded by waaC.
- ADP-L-glycero-D-manno-heptose + Heptosyl kdo2 lipidA from pseudomonas => ADP + H+ + Heptosyl heptosyl kdo2 lipidA from pseudomonas in the cytosol. Heptosyltransferase II  LPS core synthesis, encoded by waaF.
- H2O + UDP 2 3 3 hydroxydode decanoyl glucosamine => 2 H+ + 2 3 3 hydroxydode decanoyl beta D glucosaminyl 1 phosphate + UMP in the cytosol. UDP sugar hydrolase pseudomonas specific, encoded by lpxH.

Genes: htrB, PP_0063, waaC, waaF, lpxOA, PP_4570, lpxB, waaA, lpxK, lpxD, acpP, lpxA, lpxC, lpxH